Pathway figure: PARP inhibitors: Some possible mechanisms of action and resistance
Paper: BRCA1/2 testing: therapeutic implications for breast cancer management. Nadine M. Tung, et al. Br J Cancer. 2018 Jul 17;119(2):141-152. PMC6048046, F1

Caption: PARP inhibitors: Some possible mechanisms of action and resistance. The left panel illustrates two possible mechanisms of action of PARPi. Upper pathway: Inhibition of PARP enzyme activity or catalytic inhibition interferes with the repair of single-strand breaks, leading to stalled DNA replication forks that requires HR repair. In HR-deficient tumours, such as those with BRCAm, PARP inhibition results in synthetic lethality. Lower pathway: PARP trapping refers to trapping of PARP proteins on DNA, which also leads to replication fork damage, but because this pathway utilises additional repair mechanisms, it is not restricted to tumours with HR deficiency. The right panel illustrates three possible mechanisms of resistance to PARPi. These include: (1) secondary mutations in BRCA genes that restore BRCA function and HR; (2) somatic mutation of TP53BP1, causing partial restoration of HR; and (3) increased PARPi efflux mediated by MDR1/P-glycoprotein 1, preventing the drugs from acting at the appropriate sites. The first two mechanisms of resistance restore HR and apply to PARP catalytic inhibition in HR-deficient tumours; whereas, the third mechanism applies to both mechanisms of action of PARPi. BRCAm BRCA mutation; HR homologous recombination; MDR1 multidrug resistance protein 1; p53BP1 tumour suppressor p53-binding protein 1; PARP poly(ADP-ribose) polymerase; PARPi PARP inhibitor
